Pathway figure: TransPath-C identifies consistent pathway regulation across mouse and human platelet proteomes
Paper: Cross-species comparison of platelet proteomes reveals developmentally regulated metabolic and inflammatory changes. Christopher S. Thom, et al. Blood Vessel Thromb Hemost. 2026 May;3(2). PMC13139982, F4
Automatic matches of the figure's words to Homo sapiens gene names (unchecked): PDK2, PDHX, EPHA4, IL6, PDHA1, PDHB, PDP1, DLAT, PDPR, PDK3, PDK1, ACLY, CS, MDH2, MDH1, ACO2, ACO1, FH, IDH1, IDH2, IDH3A, SDHB, SDHA, IDH3B, IDH3G, SUCLG2, SUCLG1, DLST, DLD, SUCLA2, OGDH, CSK, PTPN11, LYN, LCP2, VAV3, ACTB, RAC1, FCER1G, SYK, FYN, LAT, PLCG2, BTK, AKT2, DAG1, PRKCA, PRKCB, TLN1
Automatic matches of the figure's words to Mus musculus gene names (unchecked): Pdk2, Pdhx, Epha4, Il6, Pdha1, Pdhb, Pdp1, Dlat, Pdpr, Pdk3, Pdk1, Acly, Cs, Mdh2, Mdh1, Aco2, Aco1, fh, Idh1, Idh2, Ad, Idh3a, Sdhb, Sdha, Idh3b, Idh3g, Suclg2, Suclg1, Dlst, Dld, Sucla2, Ogdh, Csk, Ptpn11, Lyn, Lcp2, gp, Vav3, Actb, Rac1, Fcer1g, Syk, Fyn, Lat, Plcg2, Btk, Akt2, Dag1, Prkca, Prkcb, Tln1

Caption: TransPath-C identifies consistent pathway regulation across mouse and human platelet proteomes. (A) Schematic overview of the TransPath-C method. (B) Pathways with nonzero loadings in sPC2. Salmon indicates pathway enrichment in adult platelets. (C) Pathways with nonzero loadings in sPC3. Red indicates pathway enrichment in adult platelets. Blue indicates pathway enrichment in neonatal platelets. The x-axis is intentionally flipped to be directionally consistent with respect to neonatal or adult enrichment with panel B. (D) Krebs cycle comparison in human and mouse platelets. Red indicates higher protein abundance in neonatal platelets, and blue indicates higher protein abundance in adult platelets. (E) GPVI pathway comparison in human and mouse platelets. Red indicates higher protein abundance in neonatal platelets, and blue indicates higher protein abundance in adult platelets. Gray indicates proteins that were not detected in murine samples (LAT and DAG1). AD, adult; Neo, neonatal
